Cellular copper metabolism
Copper metabolism and cuproptosis: broad perspectives in the treatment of hepatocellular carcinoma. Jiale Liang, et al. Front Oncol. 2025;15(NA). PMC12343259, F1

Overview of cellular copper metabolism. Extracellular Cu2+ is converted to Cu+ by STEAP and is then transported across the cell membrane by CTR1. Inside the cell, cytosolic Cu chaperones, such as CCS and SOD1, bind Cu+ and assist in transporting it to distinct subcellular compartments. In mitochondria, Cu+ connects with CcO, thereby participating in the respiratory chain and redox processes. In the mitochondrial intermembrane, COX17 binds Cu+ and transfers it to SCO1 or COX11, aiding the inclusion of Cu+ into cytochrome oxidase subunits. In the TGN, ATP7A and ATP7B transfer Cu+ from the cytosol to the TGN lumen, thereby activating Cu-dependent enzymes in the secretory pathway. In the nucleus, Cu+ binds to transcription factors and drives gene expression. STEAP, six-transmembrane epithelial antigen of the prostate; ATP7A/B, copper-transporting ATPase 7A/7B; CcO, cytochrome c oxidase; CCS, copper chaperone for superoxide dismutase; COX11, cytochrome c oxidase 11; CTR1, copper transporter 1; SCO1, synthesis of cytochrome c oxidase 1; SOD1, superoxide dismutase 1; TGN, trans-Golgi network

Text mining of the figure suggests these Homo sapiens genes: CCS, FDX1, SOD1, ATOX1, COX17, ATP7B, ATP7A, MT-CO1
Text mining of the figure suggests these Mus musculus genes: Ccs, Fdx1, Sod1, Atox1, Cox17, Atp7b, Atp7a, mt-Co1
